Organism: Leptospira interrogans serogroup Icterohaemorrhagiae serovar Lai (strain 56601)

Sub-pathway: 1-deoxy-D-xylulose 5-phosphate from D-glyceraldehyde 3-phosphate and pyruvate
Step 1 of 1: 1-deoxy-D-xylulose-5-phosphate synthase, gene dxs (LA_3285), UniProt Q8F153, EC 2.2.1.7
  D-glyceraldehyde 3-phosphate + pyruvate + H(+) = 1-deoxy-D-xylulose 5-phosphate + CO2 [RHEA:12605]
  Cofactors: Mg(2+), thiamine diphosphate
  Evidence for the pathway: by sequence model

Pathway: 1-deoxy-D-xylulose 5-phosphate biosynthesis (metabolic intermediate biosynthesis) in Leptospira interrogans serogroup Icterohaemorrhagiae serovar Lai (strain 56601).
